Bcl2l15 (MGI:MGI:2685412)
GO-CAM causal activity model. Organism: Mus musculus.

Annotated activities:
- Bcl2l15 has no recorded biological process [GO_REF:0000015]
- Bcl2l15 has no recorded molecular function [GO_REF:0000015]
Other statements:
- Bcl2l15 (located in cytosol) [PMID 17412810]
- Bcl2l15 (located in nucleus) [PMID 17412810]